Caption: molecular regulation mechanism of CHI genes. (A) Expression trend of CHI genes during the fruit development. (B) Interaction networks of the CHI based on their ortholog proteins to A. thaliana. (C) Flavonoid biosynthetic pathway.
Paper: Comparative Analysis of the Chalcone-Flavanone Isomerase Genes in Six Citrus Species and Their Expression Analysis in Sweet Orange (Citrus sinensis). Quan Wan, et al. Front Genet. 2022;13:848141. PMC9039136, F7
Pathway figure: Comparative Analysis of the Chalcone-Flavanone Isomerase Genes in Six Citrus Species and Their Expression Analysis in Sweet Orange (Citrus sinensis)
